Relations of Homo sapiens CCDC184 in Comparative Toxicogenomics Database, through Pathway Commons
This database curates links between chemicals and genes. Its gene-to-gene pairs are inferred by rule, often only because both genes are linked to the same chemical, so the cited papers may not show a direct effect.

CCDC184 has its expression controlled by NOG [PMID 27188386]; TGFB1 [PMID 30165855].
CCDC184 is affected by 17beta-estradiol [PMID 30165855]; S-(1,2-dichlorovinyl)-L-cysteine [PMID 35811015]; acrylamide [PMID 28959563, 32763439]; benzo[a]pyrene [PMID 27901495]; bis(2-ethylhexyl) phthalate [PMID 27614199, 31163220]; bisphenol A [PMID 25181051, 31715268, 32156529, 34947998, 35598803]; butanal [PMID 26079696]; dorsomorphin [PMID 27188386]; iron dichloride [PMID 35984750]; lipopolysaccharide [PMID 35811015]; silicon dioxide [PMID 25895662]; sunitinib [PMID 31533062]; valproic acid [PMID 23179753, 24383497, 25979313, 26272509, 27188386, 28001369 and 1 more].